3 reactions in ModelSEED biochemistry, ordered through shared intermediates.

1. L-Cysteine:2-oxoglutarate aminotransferase (rxn00647): 2-Oxoglutarate + L-Cysteine <=> L-Glutamate + Mercaptopyruvate. EC 2.6.1.1, 2.6.1.3
2. 3-mercaptopyruvate:cyanide sulfurtransferase (rxn02230): HCN + Mercaptopyruvate <=> Pyruvate + H+ + Thiocyanate. EC 2.8.1.2
3. unnamed reaction (rxn47974): Mercaptopyruvate + Red-Thioredoxin <=> Pyruvate + H+ + H2S + Ox-Thioredoxin. EC 2.8.1.2

These steps belong to the MetaCyc pathway L-cysteine degradation III.
Classes: L-cysteine Degradation; Proteinogenic Amino Acid Degradation; Amino Acid Degradation; Degradation/Utilization/Assimilation